Pathway: phospholipid metabolism
Organism: Syntrophotalea carbinolica (strain DSM 2380 / NBRC 103641 / GraBd1) (Pelobacter carbinolicus)

Class: Lipid metabolism

Member: Phosphate acyltransferase, gene plsX (Pcar_1435), UniProt Q3A4M6, EC 2.3.1.274
  a fatty acyl-[ACP] + phosphate = an acyl phosphate + holo-[ACP] [RHEA:42292]
  Location: Cytoplasm
  Function: Catalyzes the reversible formation of acyl-phosphate (acyl-PO(4)) from acyl-[acyl-carrier-protein] (acyl-ACP). This enzyme utilizes acyl-ACP as fatty acyl donor, but not acyl-CoA.
  Evidence for the pathway: by sequence model
Member: Glycerol-3-phosphate acyltransferase, gene plsY (Pcar_0651), UniProt Q3A6U7, EC 2.3.1.275
  an acyl phosphate + sn-glycerol 3-phosphate = a 1-acyl-sn-glycero-3-phosphate + phosphate [RHEA:34075]
  Location: Cell inner membrane; Multi-pass membrane protein
  Evidence for the pathway: by sequence model
